Organism: Homo sapiens

Regulation collected from pathway and interaction resources:
- STK11 (Serine/threonine-protein kinase STK11) inhibits (majority of sources) or activates [this gene product] [BioGRID, Lit-BM-17, NCI-PID, SIGNOR, Wang, iPTMnet; PMID 21150337, 16912160]
- Signalling regulators without a cited paper, each activates [this gene product]: E2F1, EGF [Wang]
- Signalling regulators without a cited paper, each inhibits [this gene product]: PIAS4 [Wang]
- [this gene product] ([this gene product]) induces transcription of [this gene product] [ExTRI, NTNU.Curated, ReMap, DoRothEA confidence D; PMID 16297865, 9467955]
- AR (Androgen receptor) regulates transcription of [this gene product] [HTRIdb; PMID 20610535]
- E2F1 (Transcription factor E2F1) induces transcription of [this gene product] [GEREDB, HOCOMOCO, PAZAR, TRRUST, DoRothEA confidence A; PMID 18687701]
- ESR1 (Estrogen receptor) induces transcription of [this gene product] [ExTRI, NTNU.Curated; PMID 16297865]
- Transcription factors without a cited paper, each regulates transcription of [this gene product]: ETS1 [ENCODE-distal, PAZAR, RegNetwork, TRED, DoRothEA confidence A]
- hsa-miR-193a-5p targets the mRNA of [this gene product] [miRTarBase; PMID 33760216]
- hsa-miR-326 targets the mRNA of [this gene product] [miRTarBase; PMID 33760216]
- hsa-miR-330-5p targets the mRNA of [this gene product] [miRTarBase; PMID 33760216]
- Small molecules without a cited paper, each acts on [this gene product]: 11707110 [CancerDrugsDB]
- Binding partners, no direction known: COP1 [BioGRID, ELM; PMID 28373072, 21572435]; DBT [Cui2007, Wang]

Intercellular roles and location: intracellular

Target: ETV4
Identifier: P43268
Protein name: ETS translocation variant 4